Pathway figure: We then examined the Pd-catalyzed oxidative kinetic resolution of hydroxyester (±)-15
Paper: PMC2574996
Text mining of the figure suggests these Homo sapiens genes: CS, ATM, MS3
